RHEA:13085: tetrahydrodipicolinate N-acetyltransferase

Enzyme classification: EC 2.3.1.89, tetrahydrodipicolinate N-acetyltransferase
Equation: (S)-2,3,4,5-tetrahydrodipicolinate + acetyl-CoA + H2O = L-2-acetamido-6-oxoheptanedioate + CoA
Left side:
- (S)-2,3,4,5-tetrahydrodipicolinate [(S)-2,3,4,5-tetrahydrodipicolinate(2−)]: CHEBI:16845; formula C7H7NO4, charge -2; SMILES O=C([O-])C1=N[C@H](C(=O)[O-])CCC1
- acetyl-CoA [acetyl-CoA(4−)]: CHEBI:57288; formula C23H34N7O17P3S, charge -4; SMILES CC(=O)SCCNC(=O)CCNC(=O)[C@H](O)C(C)(C)COP(=O)([O-])OP(=O)([O-])OC[C@H]1O[C@@H](n2cnc3c(N)ncnc32)[C@H](O)[C@@H]1OP(=O)([O-])[O-]
- H2O [water]: CHEBI:15377; formula H2O, charge 0; SMILES O
Right side:
- L-2-acetamido-6-oxoheptanedioate [(S)-2-acetamido-6-oxopimelate(2−)]: CHEBI:58117; formula C9H11NO6, charge -2; SMILES CC(=O)N[C@@H](CCCC(=O)C(=O)[O-])C(=O)[O-]
- CoA [coenzyme A(4−)]: CHEBI:57287; formula C21H32N7O16P3S, charge -4; SMILES CC(C)(COP(=O)([O-])OP(=O)([O-])OC[C@H]1O[C@@H](n2cnc3c(N)ncnc32)[C@H](O)[C@@H]1OP(=O)([O-])[O-])[C@@H](O)C(=O)NCCC(=O)NCCS
Reaction SMILES (left to right): O=C([O-])C1=N[C@H](C(=O)[O-])CCC1.CC(=O)SCCNC(=O)CCNC(=O)[C@H](O)C(C)(C)COP(=O)([O-])OP(=O)([O-])OC[C@H]1O[C@@H](N2C=NC3=C2N=CN=C3N)[C@H](O)[C@@H]1OP(=O)([O-])[O-].[H]O[H]>>CC(=O)N[C@@H](CCCC(=O)C(=O)[O-])C(=O)[O-].CC(C)(COP(=O)([O-])OP(=O)([O-])OC[C@H]1O[C@@H](N2C=NC3=C2N=CN=C3N)[C@H](O)[C@@H]1OP(=O)([O-])[O-])[C@@H](O)C(=O)NCCC(=O)NCCS
Status: approved, chemically balanced.
Gene Ontology function: GO:0047200 tetrahydrodipicolinate N-acetyltransferase activity
Cross-references: MetaCyc 2.3.1.89-RXN; KEGG R04364
Comment: Published in Chatterjee, S.P. and White, P.J. Activities and regulation of the enzymes of lysine biosynthesis in a lysine-excreting strain of Bacillus megaterium. J Gen Microbiol 128:1073-1081 (1982) (https://doi.org/10.1099/00221287-128-5-1073)

Enzymes curated in Swiss-Prot (125 proteins, 125 organisms):
- Bacillus subtilis (strain 168): dapH, 2,3,4,5-tetrahydropyridine-2,6-dicarboxylate N-acetyltransferase (O34981; experimental; PMID:11910040, PMID:5411754)
- Alkaliphilus metalliredigens (strain QYMF): dapH, 2,3,4,5-tetrahydropyridine-2,6-dicarboxylate N-acetyltransferase (A6TT15; by sequence model)
- Anoxybacillus flavithermus (strain DSM 21510 / WK1): dapH, 2,3,4,5-tetrahydropyridine-2,6-dicarboxylate N-acetyltransferase (B7GIC1; by sequence model)
- Bacillus anthracis: dapH, 2,3,4,5-tetrahydropyridine-2,6-dicarboxylate N-acetyltransferase (Q81MQ2; by sequence model)
- Bacillus anthracis (strain A0248): dapH, 2,3,4,5-tetrahydropyridine-2,6-dicarboxylate N-acetyltransferase (C3P6Y8; by sequence model)
- Bacillus anthracis (strain CDC 684 / NRRL 3495): dapH, 2,3,4,5-tetrahydropyridine-2,6-dicarboxylate N-acetyltransferase (C3LI47; by sequence model)
- Bacillus cereus (strain 03BB102): dapH, 2,3,4,5-tetrahydropyridine-2,6-dicarboxylate N-acetyltransferase (C1EPZ5; by sequence model)
- Bacillus cereus (strain AH187): dapH, 2,3,4,5-tetrahydropyridine-2,6-dicarboxylate N-acetyltransferase (B7HMV2; by sequence model)
- Bacillus cereus (strain AH820): dapH, 2,3,4,5-tetrahydropyridine-2,6-dicarboxylate N-acetyltransferase (B7JKV5; by sequence model)
- Bacillus cereus (strain ATCC 10987 / NRS 248): dapH, 2,3,4,5-tetrahydropyridine-2,6-dicarboxylate N-acetyltransferase (Q731Y5; by sequence model)
- Bacillus cereus (strain ATCC 14579 / DSM 31 / CCUG 7414 / JCM 2152 / NBRC 15305 / NCIMB 9373 / NCTC 2599 / NRRL B-3711): dapH, 2,3,4,5-tetrahydropyridine-2,6-dicarboxylate N-acetyltransferase (Q819J5; by sequence model)
- Bacillus cereus (strain B4264): dapH, 2,3,4,5-tetrahydropyridine-2,6-dicarboxylate N-acetyltransferase (B7H6W8; by sequence model)
- Bacillus cereus (strain G9842): dapH, 2,3,4,5-tetrahydropyridine-2,6-dicarboxylate N-acetyltransferase (B7IVL8; by sequence model)
- Bacillus cereus (strain Q1): dapH, 2,3,4,5-tetrahydropyridine-2,6-dicarboxylate N-acetyltransferase (B9IW61; by sequence model)
- Bacillus cereus (strain ZK / E33L): dapH, 2,3,4,5-tetrahydropyridine-2,6-dicarboxylate N-acetyltransferase (Q635U7; by sequence model)
- Bacillus cytotoxicus (strain DSM 22905 / CIP 110041 / 391-98 / NVH 391-98): dapH, 2,3,4,5-tetrahydropyridine-2,6-dicarboxylate N-acetyltransferase (A7GS09; by sequence model)
- Bacillus licheniformis (strain ATCC 14580 / DSM 13 / JCM 2505 / CCUG 7422 / NBRC 12200 / NCIMB 9375 / NCTC 10341 / NRRL NRS-1264 / Gibson 46): dapH, 2,3,4,5-tetrahydropyridine-2,6-dicarboxylate N-acetyltransferase (Q65K85; by sequence model)
- Bacillus mycoides (strain KBAB4) (Bacillus weihenstephanensis): dapH, 2,3,4,5-tetrahydropyridine-2,6-dicarboxylate N-acetyltransferase (A9VUE3; by sequence model)
- Bacillus pumilus (strain SAFR-032): dapH, 2,3,4,5-tetrahydropyridine-2,6-dicarboxylate N-acetyltransferase (A8FCN1; by sequence model)
- Bacillus thuringiensis (strain Al Hakam): dapH, 2,3,4,5-tetrahydropyridine-2,6-dicarboxylate N-acetyltransferase (A0RHZ3; by sequence model)
- Bacillus thuringiensis subsp. konkukian (strain 97-27): dapH, 2,3,4,5-tetrahydropyridine-2,6-dicarboxylate N-acetyltransferase (Q6HEI4; by sequence model)
- Bacillus velezensis (strain DSM 23117 / BGSC 10A6 / LMG 26770 / FZB42) (Bacillus amyloliquefaciens subsp. plantarum): dapH, 2,3,4,5-tetrahydropyridine-2,6-dicarboxylate N-acetyltransferase (A7Z432; by sequence model)
- Brevibacillus brevis (strain 47 / JCM 6285 / NBRC 100599): dapH, 2,3,4,5-tetrahydropyridine-2,6-dicarboxylate N-acetyltransferase (C0ZGH9; by sequence model)
- Caldanaerobacter subterraneus subsp. tengcongensis (strain DSM 15242 / JCM 11007 / NBRC 100824 / MB4) (Thermoanaerobacter tengcongensis): dapH, 2,3,4,5-tetrahydropyridine-2,6-dicarboxylate N-acetyltransferase (Q8RBI7; by sequence model)
- Clostridioides difficile (strain 630) (Peptoclostridium difficile): dapH, 2,3,4,5-tetrahydropyridine-2,6-dicarboxylate N-acetyltransferase (Q17ZX2; by sequence model)
- Clostridium acetobutylicum (strain ATCC 824 / DSM 792 / JCM 1419 / IAM 19013 / LMG 5710 / NBRC 13948 / NRRL B-527 / VKM B-1787 / 2291 / W): dapH, 2,3,4,5-tetrahydropyridine-2,6-dicarboxylate N-acetyltransferase (Q97GI6; by sequence model)
- Clostridium beijerinckii (strain ATCC 51743 / NCIMB 8052) (Clostridium acetobutylicum): dapH, 2,3,4,5-tetrahydropyridine-2,6-dicarboxylate N-acetyltransferase (A6LUD2; by sequence model)
- Clostridium botulinum (strain 657 / Type Ba4): dapH, 2,3,4,5-tetrahydropyridine-2,6-dicarboxylate N-acetyltransferase (C3KTL7; by sequence model)
- Clostridium botulinum (strain ATCC 19397 / Type A): dapH, 2,3,4,5-tetrahydropyridine-2,6-dicarboxylate N-acetyltransferase (A7FYA5; by sequence model)
- Clostridium botulinum (strain Alaska E43 / Type E3): dapH, 2,3,4,5-tetrahydropyridine-2,6-dicarboxylate N-acetyltransferase (B2V5B7; by sequence model)
- Clostridium botulinum (strain Eklund 17B / Type B): dapH, 2,3,4,5-tetrahydropyridine-2,6-dicarboxylate N-acetyltransferase (B2TS78; by sequence model)
- Clostridium botulinum (strain Hall / ATCC 3502 / NCTC 13319 / Type A): dapH, 2,3,4,5-tetrahydropyridine-2,6-dicarboxylate N-acetyltransferase (A5I6N5; by sequence model)
- Clostridium botulinum (strain Kyoto / Type A2): dapH, 2,3,4,5-tetrahydropyridine-2,6-dicarboxylate N-acetyltransferase (C1FL32; by sequence model)
- Clostridium botulinum (strain Langeland / NCTC 10281 / Type F): dapH, 2,3,4,5-tetrahydropyridine-2,6-dicarboxylate N-acetyltransferase (A7GI22; by sequence model)
- Clostridium botulinum (strain Loch Maree / Type A3): dapH, 2,3,4,5-tetrahydropyridine-2,6-dicarboxylate N-acetyltransferase (B1L0V4; by sequence model)
- Clostridium botulinum (strain Okra / Type B1): dapH, 2,3,4,5-tetrahydropyridine-2,6-dicarboxylate N-acetyltransferase (B1IMX1; by sequence model)
- Clostridium novyi (strain NT): dapH, 2,3,4,5-tetrahydropyridine-2,6-dicarboxylate N-acetyltransferase (A0PZL5; by sequence model)
- Clostridium perfringens (strain 13 / Type A): dapH, 2,3,4,5-tetrahydropyridine-2,6-dicarboxylate N-acetyltransferase (Q8XJ52; by sequence model)
- Clostridium perfringens (strain ATCC 13124 / DSM 756 / JCM 1290 / NCIMB 6125 / NCTC 8237 / Type A): dapH, 2,3,4,5-tetrahydropyridine-2,6-dicarboxylate N-acetyltransferase (Q0TP51; by sequence model)
- Clostridium perfringens (strain SM101 / Type A): dapH, 2,3,4,5-tetrahydropyridine-2,6-dicarboxylate N-acetyltransferase (Q0SRS1; by sequence model)
- Enterococcus faecalis (strain ATCC 700802 / V583): dapH, 2,3,4,5-tetrahydropyridine-2,6-dicarboxylate N-acetyltransferase (Q836H8; by sequence model)
- Exiguobacterium artemiae (strain DSM 17290 / CCUG 55495 / CIP 109462 / JCM 13490 / 255-15) (Exiguobacterium sibiricum): dapH, 2,3,4,5-tetrahydropyridine-2,6-dicarboxylate N-acetyltransferase (B1YJ41; by sequence model)
- Exiguobacterium sp. (strain ATCC BAA-1283 / AT1b): dapH, 2,3,4,5-tetrahydropyridine-2,6-dicarboxylate N-acetyltransferase (C4L2D4; by sequence model)
- Fervidobacterium nodosum (strain ATCC 35602 / DSM 5306 / Rt17-B1): dapH, 2,3,4,5-tetrahydropyridine-2,6-dicarboxylate N-acetyltransferase (A7HJ58; by sequence model)
- Geobacillus kaustophilus (strain HTA426): dapH, 2,3,4,5-tetrahydropyridine-2,6-dicarboxylate N-acetyltransferase (Q5L146; by sequence model)
- Geobacillus sp. (strain WCH70): dapH, 2,3,4,5-tetrahydropyridine-2,6-dicarboxylate N-acetyltransferase (C5D826; by sequence model)
- Geobacillus thermodenitrificans (strain NG80-2): dapH, 2,3,4,5-tetrahydropyridine-2,6-dicarboxylate N-acetyltransferase (A4ILT5; by sequence model)
- Halalkalibacterium halodurans (strain ATCC BAA-125 / DSM 18197 / FERM 7344 / JCM 9153 / C-125) (Bacillus halodurans): dapH, 2,3,4,5-tetrahydropyridine-2,6-dicarboxylate N-acetyltransferase (Q9K9H8; by sequence model)
- Kosmotoga olearia (strain ATCC BAA-1733 / DSM 21960 / TBF 19.5.1): dapH, 2,3,4,5-tetrahydropyridine-2,6-dicarboxylate N-acetyltransferase (C5CHX7; by sequence model)
- Lacticaseibacillus casei (strain BL23) (Lactobacillus casei): dapH, 2,3,4,5-tetrahydropyridine-2,6-dicarboxylate N-acetyltransferase (B3W7E7; by sequence model)
- Lacticaseibacillus paracasei (strain ATCC 334 / BCRC 17002 / CCUG 31169 / CIP 107868 / KCTC 3260 / NRRL B-441) (Lactobacillus paracasei): dapH, 2,3,4,5-tetrahydropyridine-2,6-dicarboxylate N-acetyltransferase (Q03CW1; by sequence model)
- Lactiplantibacillus plantarum (strain ATCC BAA-793 / NCIMB 8826 / WCFS1) (Lactobacillus plantarum): dapH, 2,3,4,5-tetrahydropyridine-2,6-dicarboxylate N-acetyltransferase (Q88V23; by sequence model)
- Lactobacillus acidophilus (strain ATCC 700396 / NCK56 / N2 / NCFM): dapH, 2,3,4,5-tetrahydropyridine-2,6-dicarboxylate N-acetyltransferase (Q5FKR1; by sequence model)
- Lactobacillus helveticus (strain DPC 4571): dapH, 2,3,4,5-tetrahydropyridine-2,6-dicarboxylate N-acetyltransferase (A8YUT1; by sequence model)
- Lactococcus lactis subsp. cremoris (strain MG1363): dapH, 2,3,4,5-tetrahydropyridine-2,6-dicarboxylate N-acetyltransferase (A2RI05; by sequence model)
- Lactococcus lactis subsp. cremoris (strain SK11): dapH, 2,3,4,5-tetrahydropyridine-2,6-dicarboxylate N-acetyltransferase (Q032G9; by sequence model)
- Lactococcus lactis subsp. lactis (strain IL1403) (Streptococcus lactis): dapH, 2,3,4,5-tetrahydropyridine-2,6-dicarboxylate N-acetyltransferase (Q9CIS5; by sequence model)
- Leuconostoc citreum (strain KM20): dapH, 2,3,4,5-tetrahydropyridine-2,6-dicarboxylate N-acetyltransferase (B1MZN0; by sequence model)
- Leuconostoc mesenteroides subsp. mesenteroides (strain ATCC 8293 / DSM 20343 / BCRC 11652 / CCM 1803 / JCM 6124 / NCDO 523 / NBRC 100496 / NCIMB 8023 / NCTC 12954 / NRRL B-1118 / 37Y): dapH, 2,3,4,5-tetrahydropyridine-2,6-dicarboxylate N-acetyltransferase (Q03YE4; by sequence model)
- Ligilactobacillus salivarius (strain UCC118) (Lactobacillus salivarius): dapH, 2,3,4,5-tetrahydropyridine-2,6-dicarboxylate N-acetyltransferase (Q1WUQ8; by sequence model)
- Limosilactobacillus fermentum (strain NBRC 3956 / LMG 18251) (Lactobacillus fermentum): dapH, 2,3,4,5-tetrahydropyridine-2,6-dicarboxylate N-acetyltransferase (B2GC09; by sequence model)
- Limosilactobacillus reuteri (strain DSM 20016) (Lactobacillus reuteri): dapH, 2,3,4,5-tetrahydropyridine-2,6-dicarboxylate N-acetyltransferase (A5VJ56; by sequence model)
- Limosilactobacillus reuteri subsp. reuteri (strain JCM 1112) (Lactobacillus reuteri): dapH, 2,3,4,5-tetrahydropyridine-2,6-dicarboxylate N-acetyltransferase (B2G6M7; by sequence model)
- Listeria innocua serovar 6a (strain ATCC BAA-680 / CLIP 11262): dapH, 2,3,4,5-tetrahydropyridine-2,6-dicarboxylate N-acetyltransferase (Q92D11; by sequence model)
- Listeria ivanovii: dapH, 2,3,4,5-tetrahydropyridine-2,6-dicarboxylate N-acetyltransferase (Q6LAN4; by sequence model)
- Listeria monocytogenes serotype 4a (strain HCC23): dapH, 2,3,4,5-tetrahydropyridine-2,6-dicarboxylate N-acetyltransferase (B8DEC4; by sequence model)
- Listeria monocytogenes serotype 4b (strain CLIP80459): dapH, 2,3,4,5-tetrahydropyridine-2,6-dicarboxylate N-acetyltransferase (C1L1T2; by sequence model)
- Listeria monocytogenes serotype 4b (strain F2365): dapH, 2,3,4,5-tetrahydropyridine-2,6-dicarboxylate N-acetyltransferase (Q721F5; by sequence model)
- Listeria monocytogenes serovar 1/2a (strain ATCC BAA-679 / EGD-e): dapH, 2,3,4,5-tetrahydropyridine-2,6-dicarboxylate N-acetyltransferase (Q8Y8A1; by sequence model)
- Listeria welshimeri serovar 6b (strain ATCC 35897 / DSM 20650 / CCUG 15529 / CIP 8149 / NCTC 11857 / SLCC 5334 / V8): dapH, 2,3,4,5-tetrahydropyridine-2,6-dicarboxylate N-acetyltransferase (A0AHD1; by sequence model)
- Methanopyrus kandleri (strain AV19 / DSM 6324 / JCM 9639 / NBRC 100938): dapH, 2,3,4,5-tetrahydropyridine-2,6-dicarboxylate N-acetyltransferase (Q8TY70; by sequence model)
- Oceanobacillus iheyensis (strain DSM 14371 / CIP 107618 / JCM 11309 / KCTC 3954 / HTE831): dapH, 2,3,4,5-tetrahydropyridine-2,6-dicarboxylate N-acetyltransferase (Q8ERA4; by sequence model)
- Oenococcus oeni (strain ATCC BAA-331 / PSU-1): dapH, 2,3,4,5-tetrahydropyridine-2,6-dicarboxylate N-acetyltransferase (Q04FS3; by sequence model)
- Pediococcus pentosaceus (strain ATCC 25745 / CCUG 21536 / LMG 10740 / 183-1w): dapH, 2,3,4,5-tetrahydropyridine-2,6-dicarboxylate N-acetyltransferase (Q03HT0; by sequence model)
- Petrotoga mobilis (strain DSM 10674 / SJ95): dapH, 2,3,4,5-tetrahydropyridine-2,6-dicarboxylate N-acetyltransferase (A9BHR6; by sequence model)
- Pseudothermotoga lettingae (strain ATCC BAA-301 / DSM 14385 / NBRC 107922 / TMO) (Thermotoga lettingae): dapH, 2,3,4,5-tetrahydropyridine-2,6-dicarboxylate N-acetyltransferase (A8F8L8; by sequence model)
- Shouchella clausii (strain KSM-K16) (Alkalihalobacillus clausii): dapH, 2,3,4,5-tetrahydropyridine-2,6-dicarboxylate N-acetyltransferase (Q5WF92; by sequence model)
- Staphylococcus aureus: dapH, 2,3,4,5-tetrahydropyridine-2,6-dicarboxylate N-acetyltransferase (Q9EZ10; by sequence model)
- Staphylococcus aureus (strain COL): dapH, 2,3,4,5-tetrahydropyridine-2,6-dicarboxylate N-acetyltransferase (Q5HG23; by sequence model)
- Staphylococcus aureus (strain JH1): dapH, 2,3,4,5-tetrahydropyridine-2,6-dicarboxylate N-acetyltransferase (A6U1L8; by sequence model)
- Staphylococcus aureus (strain JH9): dapH, 2,3,4,5-tetrahydropyridine-2,6-dicarboxylate N-acetyltransferase (A5ISS9; by sequence model)
- Staphylococcus aureus (strain MRSA252): dapH, 2,3,4,5-tetrahydropyridine-2,6-dicarboxylate N-acetyltransferase (Q6GH11; by sequence model)
- Staphylococcus aureus (strain MSSA476): dapH, 2,3,4,5-tetrahydropyridine-2,6-dicarboxylate N-acetyltransferase (Q6G9G4; by sequence model)
- Staphylococcus aureus (strain MW2): dapH, 2,3,4,5-tetrahydropyridine-2,6-dicarboxylate N-acetyltransferase (Q7A0X6; by sequence model)
- Staphylococcus aureus (strain Mu3 / ATCC 700698): dapH, 2,3,4,5-tetrahydropyridine-2,6-dicarboxylate N-acetyltransferase (A7X274; by sequence model)
- Staphylococcus aureus (strain Mu50 / ATCC 700699): dapH, 2,3,4,5-tetrahydropyridine-2,6-dicarboxylate N-acetyltransferase (Q7A2S0; by sequence model)
- Staphylococcus aureus (strain N315): dapH, 2,3,4,5-tetrahydropyridine-2,6-dicarboxylate N-acetyltransferase (Q7A5P7; by sequence model)
- Staphylococcus aureus (strain NCTC 8325 / PS 47): dapH, 2,3,4,5-tetrahydropyridine-2,6-dicarboxylate N-acetyltransferase (Q2FYN7; by sequence model)
- Staphylococcus aureus (strain Newman): dapH, 2,3,4,5-tetrahydropyridine-2,6-dicarboxylate N-acetyltransferase (A6QGU8; by sequence model)
- Staphylococcus aureus (strain USA300 / TCH1516): dapH, 2,3,4,5-tetrahydropyridine-2,6-dicarboxylate N-acetyltransferase (A8Z3X5; by sequence model)
- Staphylococcus aureus (strain USA300): dapH, 2,3,4,5-tetrahydropyridine-2,6-dicarboxylate N-acetyltransferase (Q2FH41; by sequence model)
- Staphylococcus aureus (strain bovine RF122 / ET3-1): dapH, 2,3,4,5-tetrahydropyridine-2,6-dicarboxylate N-acetyltransferase (Q2YXZ7; by sequence model)
- Staphylococcus carnosus (strain TM300): dapH, 2,3,4,5-tetrahydropyridine-2,6-dicarboxylate N-acetyltransferase (B9DP25; by sequence model)
- Staphylococcus epidermidis (strain ATCC 12228 / FDA PCI 1200): dapH, 2,3,4,5-tetrahydropyridine-2,6-dicarboxylate N-acetyltransferase (Q8CSM7; by sequence model)
- Staphylococcus epidermidis (strain ATCC 35984 / DSM 28319 / BCRC 17069 / CCUG 31568 / BM 3577 / RP62A): dapH, 2,3,4,5-tetrahydropyridine-2,6-dicarboxylate N-acetyltransferase (Q5HPE5; by sequence model)
- Staphylococcus haemolyticus (strain JCSC1435): dapH, 2,3,4,5-tetrahydropyridine-2,6-dicarboxylate N-acetyltransferase (Q4L6A2; by sequence model)
- Staphylococcus saprophyticus subsp. saprophyticus (strain ATCC 15305 / DSM 20229 / NCIMB 8711 / NCTC 7292 / S-41): dapH, 2,3,4,5-tetrahydropyridine-2,6-dicarboxylate N-acetyltransferase (Q49XJ9; by sequence model)
- Streptococcus gordonii (strain Challis / ATCC 35105 / BCRC 15272 / CH1 / DL1 / V288): dapH, 2,3,4,5-tetrahydropyridine-2,6-dicarboxylate N-acetyltransferase (A8AUL9; by sequence model)
- Streptococcus mutans serotype c (strain ATCC 700610 / UA159): dapH, 2,3,4,5-tetrahydropyridine-2,6-dicarboxylate N-acetyltransferase (Q8DVY7; by sequence model)
- Streptococcus pneumoniae (strain 70585): dapH, 2,3,4,5-tetrahydropyridine-2,6-dicarboxylate N-acetyltransferase (C1CAS4; by sequence model)
- Streptococcus pneumoniae (strain ATCC 700669 / Spain 23F-1): dapH, 2,3,4,5-tetrahydropyridine-2,6-dicarboxylate N-acetyltransferase (B8ZPL9; by sequence model)
- Streptococcus pneumoniae (strain ATCC BAA-255 / R6): dapH, 2,3,4,5-tetrahydropyridine-2,6-dicarboxylate N-acetyltransferase (Q8DN54; by sequence model)
- Streptococcus pneumoniae (strain CGSP14): dapH, 2,3,4,5-tetrahydropyridine-2,6-dicarboxylate N-acetyltransferase (B2IN15; by sequence model)
- Streptococcus pneumoniae (strain Hungary19A-6): dapH, 2,3,4,5-tetrahydropyridine-2,6-dicarboxylate N-acetyltransferase (B1I9G3; by sequence model)
- Streptococcus pneumoniae (strain JJA): dapH, 2,3,4,5-tetrahydropyridine-2,6-dicarboxylate N-acetyltransferase (C1CH25; by sequence model)
- Streptococcus pneumoniae (strain P1031): dapH, 2,3,4,5-tetrahydropyridine-2,6-dicarboxylate N-acetyltransferase (C1CN43; by sequence model)
- Streptococcus pneumoniae (strain Taiwan19F-14): dapH, 2,3,4,5-tetrahydropyridine-2,6-dicarboxylate N-acetyltransferase (C1CU00; by sequence model)
- Streptococcus pneumoniae serotype 19F (strain G54): dapH, 2,3,4,5-tetrahydropyridine-2,6-dicarboxylate N-acetyltransferase (B5E3A4; by sequence model)
- Streptococcus pneumoniae serotype 2 (strain D39 / NCTC 7466): dapH, 2,3,4,5-tetrahydropyridine-2,6-dicarboxylate N-acetyltransferase (Q04I77; by sequence model)
- Streptococcus pneumoniae serotype 4 (strain ATCC BAA-334 / TIGR4): dapH, 2,3,4,5-tetrahydropyridine-2,6-dicarboxylate N-acetyltransferase (Q97NE6; by sequence model)
- Streptococcus sanguinis (strain SK36): dapH, 2,3,4,5-tetrahydropyridine-2,6-dicarboxylate N-acetyltransferase (A3CQT5; by sequence model)
- Streptococcus suis (strain 05ZYH33): dapH, 2,3,4,5-tetrahydropyridine-2,6-dicarboxylate N-acetyltransferase (A4VY24)
- Streptococcus suis (strain 98HAH33): dapH, 2,3,4,5-tetrahydropyridine-2,6-dicarboxylate N-acetyltransferase (A4W4B5; by sequence model)
- Streptococcus thermophilus (strain ATCC BAA-250 / LMG 18311): dapH, 2,3,4,5-tetrahydropyridine-2,6-dicarboxylate N-acetyltransferase (Q5M2I4; by sequence model)
- Streptococcus thermophilus (strain ATCC BAA-491 / LMD-9): dapH, 2,3,4,5-tetrahydropyridine-2,6-dicarboxylate N-acetyltransferase (Q03IN0; by sequence model)
- Streptococcus thermophilus (strain CNRZ 1066): dapH, 2,3,4,5-tetrahydropyridine-2,6-dicarboxylate N-acetyltransferase (Q5LXY2; by sequence model)
- Streptococcus uberis (strain ATCC BAA-854 / 0140J): dapH, 2,3,4,5-tetrahydropyridine-2,6-dicarboxylate N-acetyltransferase (B9DVY7; by sequence model)
- Thermoanaerobacter pseudethanolicus (strain ATCC 33223 / 39E) (Clostridium thermohydrosulfuricum): dapH, 2,3,4,5-tetrahydropyridine-2,6-dicarboxylate N-acetyltransferase (B0KAL9; by sequence model)
- Thermoanaerobacter sp. (strain X514): dapH, 2,3,4,5-tetrahydropyridine-2,6-dicarboxylate N-acetyltransferase (B0K4I5; by sequence model)
- Thermosipho africanus (strain TCF52B): dapH, 2,3,4,5-tetrahydropyridine-2,6-dicarboxylate N-acetyltransferase (B7IF15; by sequence model)
- Thermosipho melanesiensis (strain DSM 12029 / CIP 104789 / BI429): dapH, 2,3,4,5-tetrahydropyridine-2,6-dicarboxylate N-acetyltransferase (A6LP60; by sequence model)
- Thermotoga maritima (strain ATCC 43589 / DSM 3109 / JCM 10099 / NBRC 100826 / MSB8): dapH, 2,3,4,5-tetrahydropyridine-2,6-dicarboxylate N-acetyltransferase (Q9X1K7; by sequence model)
- Thermotoga neapolitana (strain ATCC 49049 / DSM 4359 / NBRC 107923 / NS-E): dapH, 2,3,4,5-tetrahydropyridine-2,6-dicarboxylate N-acetyltransferase (B9K867; by sequence model)
- Thermotoga petrophila (strain ATCC BAA-488 / DSM 13995 / JCM 10881 / RKU-1): dapH, 2,3,4,5-tetrahydropyridine-2,6-dicarboxylate N-acetyltransferase (A5IM64; by sequence model)
- Thermotoga sp. (strain RQ2): dapH, 2,3,4,5-tetrahydropyridine-2,6-dicarboxylate N-acetyltransferase (B1LBQ9; by sequence model)

Literature: PMID:5411754
